Pathway figure: Identification of the effect and mechanism of Yiyi Fuzi Baijiang powder against colorectal cancer using network pharmacology and experimental validation
Paper: Identification of the effect and mechanism of Yiyi Fuzi Baijiang powder against colorectal cancer using network pharmacology and experimental validation. Bin Xiang, et al. Front Pharmacol. 2022;13:929836. PMC9637639, F6
Text mining of the figure suggests these Homo sapiens genes: MSD, ACF, COMA, CASP9, RALGDS, APC, BAD, MYC, MSH6, POLK

Caption: Colorectal cancer signaling pathway of YFBP potential target genes on CRC. The red represents YFBP target genes in the network.
